RHEA:57752: (phenol)carboxyphthiodiolenone synthase

Enzyme classification: EC 2.3.1.292, (phenol)carboxyphthiodiolenone synthase
Equation: docosanoyl-[(phenol)carboxyphthiodiolenone synthase] + 2 (S)-methylmalonyl-CoA + 3 malonyl-CoA + 5 NADPH + 10 H(+) = C34-carboxyphthiodiolenone-[(phenol)carboxyphthiodiolenone synthase] + 5 CO2 + 5 NADP(+) + 5 CoA + 2 H2O
Left side:
- docosanoyl-[(phenol)carboxyphthiodiolenone synthase]: GENERIC:14987; reactive part O-(S-docosanoylpantetheine-4'-phosphoryl)-L-serine residue (CHEBI:142238)
- 2 x (S)-methylmalonyl-CoA [(S)-methylmalonyl-CoA(5−)]: CHEBI:57327; formula C25H35N7O19P3S, charge -5; SMILES C[C@@H](C(=O)[O-])C(=O)SCCNC(=O)CCNC(=O)[C@H](O)C(C)(C)COP(=O)([O-])OP(=O)([O-])OC[C@H]1O[C@@H](n2cnc3c(N)ncnc32)[C@H](O)[C@@H]1OP(=O)([O-])[O-]
- 3 x malonyl-CoA [malonyl-CoA(5−)]: CHEBI:57384; formula C24H33N7O19P3S, charge -5; SMILES CC(C)(COP(=O)([O-])OP(=O)([O-])OC[C@H]1O[C@@H](n2cnc3c(N)ncnc32)[C@H](O)[C@@H]1OP(=O)([O-])[O-])[C@@H](O)C(=O)NCCC(=O)NCCSC(=O)CC(=O)[O-]
- 5 x NADPH [NADPH(4−)]: CHEBI:57783; formula C21H26N7O17P3, charge -4; SMILES NC(=O)C1=CN([C@@H]2O[C@H](COP(=O)([O-])OP(=O)([O-])OC[C@H]3O[C@@H](n4cnc5c(N)ncnc54)[C@H](OP(=O)([O-])[O-])[C@@H]3O)[C@@H](O)[C@H]2O)C=CC1
- 10 x H(+) [hydron]: CHEBI:15378; formula H, charge 1; SMILES [H+]
Right side:
- C34-carboxyphthiodiolenone-[(phenol)carboxyphthiodiolenone synthase]: GENERIC:14988; reactive part O-(S-C34-carboxyphthiodiolenoneylpantetheine-4'-phosphoryl)-L-serine residue (CHEBI:142237)
- 5 x CO2 [carbon dioxide]: CHEBI:16526; formula CO2, charge 0; SMILES O=C=O
- 5 x NADP(+) [NADP(3−)]: CHEBI:58349; formula C21H25N7O17P3, charge -3; SMILES NC(=O)c1ccc[n+]([C@@H]2O[C@H](COP(=O)([O-])OP(=O)([O-])OC[C@H]3O[C@@H](n4cnc5c(N)ncnc54)[C@H](OP(=O)([O-])[O-])[C@@H]3O)[C@@H](O)[C@H]2O)c1
- 5 x CoA [coenzyme A(4−)]: CHEBI:57287; formula C21H32N7O16P3S, charge -4; SMILES CC(C)(COP(=O)([O-])OP(=O)([O-])OC[C@H]1O[C@@H](n2cnc3c(N)ncnc32)[C@H](O)[C@@H]1OP(=O)([O-])[O-])[C@@H](O)C(=O)NCCC(=O)NCCS
- 2 x H2O [water]: CHEBI:15377; formula H2O, charge 0; SMILES O
Reaction SMILES (left to right): *N[C@@H](COP(=O)([O-])OCC(C)(C)[C@@H](O)C(=O)NCCC(=O)NCCSC(=O)CCCCCCCCCCCCCCCCCCCCC)C(*)=O.C[C@@H](C(=O)[O-])C(=O)SCCNC(=O)CCNC(=O)[C@H](O)C(C)(C)COP(=O)([O-])OP(=O)([O-])OC[C@H]1O[C@@H](N2C=NC3=C2N=CN=C3N)[C@H](O)[C@@H]1OP(=O)([O-])[O-].C[C@@H](C(=O)[O-])C(=O)SCCNC(=O)CCNC(=O)[C@H](O)C(C)(C)COP(=O)([O-])OP(=O)([O-])OC[C@H]1O[C@@H](N2C=NC3=C2N=CN=C3N)[C@H](O)[C@@H]1OP(=O)([O-])[O-].CC(C)(COP(=O)([O-])OP(=O)([O-])OC[C@H]1O[C@@H](N2C=NC3=C2N=CN=C3N)[C@H](O)[C@@H]1OP(=O)([O-])[O-])[C@@H](O)C(=O)NCCC(=O)NCCSC(=O)CC(=O)[O-].CC(C)(COP(=O)([O-])OP(=O)([O-])OC[C@H]1O[C@@H](N2C=NC3=C2N=CN=C3N)[C@H](O)[C@@H]1OP(=O)([O-])[O-])[C@@H](O)C(=O)NCCC(=O)NCCSC(=O)CC(=O)[O-].CC(C)(COP(=O)([O-])OP(=O)([O-])OC[C@H]1O[C@@H](N2C=NC3=C2N=CN=C3N)[C@H](O)[C@@H]1OP(=O)([O-])[O-])[C@@H](O)C(=O)NCCC(=O)NCCSC(=O)CC(=O)[O-].NC(=O)C1=CN([C@@H]2O[C@H](COP(=O)([O-])OP(=O)([O-])OC[C@H]3O[C@@H](N4C=NC5=C4N=CN=C5N)[C@H](OP(=O)([O-])[O-])[C@@H]3O)[C@@H](O)[C@H]2O)C=CC1.NC(=O)C1=CN([C@@H]2O[C@H](COP(=O)([O-])OP(=O)([O-])OC[C@H]3O[C@@H](N4C=NC5=C4N=CN=C5N)[C@H](OP(=O)([O-])[O-])[C@@H]3O)[C@@H](O)[C@H]2O)C=CC1.NC(=O)C1=CN([C@@H]2O[C@H](COP(=O)([O-])OP(=O)([O-])OC[C@H]3O[C@@H](N4C=NC5=C4N=CN=C5N)[C@H](OP(=O)([O-])[O-])[C@@H]3O)[C@@H](O)[C@H]2O)C=CC1.NC(=O)C1=CN([C@@H]2O[C@H](COP(=O)([O-])OP(=O)([O-])OC[C@H]3O[C@@H](N4C=NC5=C4N=CN=C5N)[C@H](OP(=O)([O-])[O-])[C@@H]3O)[C@@H](O)[C@H]2O)C=CC1.NC(=O)C1=CN([C@@H]2O[C@H](COP(=O)([O-])OP(=O)([O-])OC[C@H]3O[C@@H](N4C=NC5=C4N=CN=C5N)[C@H](OP(=O)([O-])[O-])[C@@H]3O)[C@@H](O)[C@H]2O)C=CC1.[H+].[H+].[H+].[H+].[H+].[H+].[H+].[H+].[H+].[H+]>>*N[C@@H](COP(=O)([O-])OCC(C)(C)[C@@H](O)C(=O)NCCC(=O)NCCSC(=O)C(C)C(=O)/C(C)=C/CCC[C@@H](O)C[C@H](O)CCCCCCCCCCCCCCCCCCCCC)C(*)=O.O=C=O.O=C=O.O=C=O.O=C=O.O=C=O.NC(=O)C1=CC=C[N+]([C@@H]2O[C@H](COP(=O)([O-])OP(=O)([O-])OC[C@H]3O[C@@H](N4C=NC5=C4N=CN=C5N)[C@H](OP(=O)([O-])[O-])[C@@H]3O)[C@@H](O)[C@H]2O)=C1.NC(=O)C1=CC=C[N+]([C@@H]2O[C@H](COP(=O)([O-])OP(=O)([O-])OC[C@H]3O[C@@H](N4C=NC5=C4N=CN=C5N)[C@H](OP(=O)([O-])[O-])[C@@H]3O)[C@@H](O)[C@H]2O)=C1.NC(=O)C1=CC=C[N+]([C@@H]2O[C@H](COP(=O)([O-])OP(=O)([O-])OC[C@H]3O[C@@H](N4C=NC5=C4N=CN=C5N)[C@H](OP(=O)([O-])[O-])[C@@H]3O)[C@@H](O)[C@H]2O)=C1.NC(=O)C1=CC=C[N+]([C@@H]2O[C@H](COP(=O)([O-])OP(=O)([O-])OC[C@H]3O[C@@H](N4C=NC5=C4N=CN=C5N)[C@H](OP(=O)([O-])[O-])[C@@H]3O)[C@@H](O)[C@H]2O)=C1.NC(=O)C1=CC=C[N+]([C@@H]2O[C@H](COP(=O)([O-])OP(=O)([O-])OC[C@H]3O[C@@H](N4C=NC5=C4N=CN=C5N)[C@H](OP(=O)([O-])[O-])[C@@H]3O)[C@@H](O)[C@H]2O)=C1.CC(C)(COP(=O)([O-])OP(=O)([O-])OC[C@H]1O[C@@H](N2C=NC3=C2N=CN=C3N)[C@H](O)[C@@H]1OP(=O)([O-])[O-])[C@@H](O)C(=O)NCCC(=O)NCCS.CC(C)(COP(=O)([O-])OP(=O)([O-])OC[C@H]1O[C@@H](N2C=NC3=C2N=CN=C3N)[C@H](O)[C@@H]1OP(=O)([O-])[O-])[C@@H](O)C(=O)NCCC(=O)NCCS.CC(C)(COP(=O)([O-])OP(=O)([O-])OC[C@H]1O[C@@H](N2C=NC3=C2N=CN=C3N)[C@H](O)[C@@H]1OP(=O)([O-])[O-])[C@@H](O)C(=O)NCCC(=O)NCCS.CC(C)(COP(=O)([O-])OP(=O)([O-])OC[C@H]1O[C@@H](N2C=NC3=C2N=CN=C3N)[C@H](O)[C@@H]1OP(=O)([O-])[O-])[C@@H](O)C(=O)NCCC(=O)NCCS.CC(C)(COP(=O)([O-])OP(=O)([O-])OC[C@H]1O[C@@H](N2C=NC3=C2N=CN=C3N)[C@H](O)[C@@H]1OP(=O)([O-])[O-])[C@@H](O)C(=O)NCCC(=O)NCCS.[H]O[H].[H]O[H]
Status: approved, chemically balanced.
Cross-references: MetaCyc RXN-17222

Enzymes curated in Swiss-Prot (14 proteins, 3 organisms):
- Mycobacterium tuberculosis (strain ATCC 25618 / H37Rv): ppsC, Phenolphthiocerol/phthiocerol polyketide synthase subunit C (P96202; experimental; PMID:15749014, PMID:20553505); ppsE, Phenolphthiocerol/phthiocerol polyketide synthase subunit E (P9WQE1; experimental; PMID:15749014, PMID:20553505); ppsD, Phenolphthiocerol/phthiocerol polyketide synthase subunit D (P9WQE3; experimental; PMID:15749014, PMID:20553505); ppsB, Phenolphthiocerol/phthiocerol polyketide synthase subunit B (P9WQE5; experimental; PMID:15749014, PMID:20553505); ppsA, Phenolphthiocerol/phthiocerol polyketide synthase subunit A (P9WQE7; experimental; PMID:15749014, PMID:20553505)
- Mycobacterium bovis (strain ATCC BAA-935 / AF2122/97): ppsE, Phenolphthiocerol/phthiocerol polyketide synthase subunit E (Q7TXL6; by similarity); ppsD, Phenolphthiocerol/phthiocerol polyketide synthase subunit C (Q7TXL7; by similarity); ppsC, Phenolphthiocerol/phthiocerol polyketide synthase subunit C (Q7TXL8; by similarity); ppsB, Phenolphthiocerol/phthiocerol polyketide synthase subunit B (Q7TXL9; by similarity); ppsA, Phenolphthiocerol/phthiocerol polyketide synthase subunit A (Q7TXM0; by similarity)
- Mycobacterium tuberculosis (strain CDC 1551 / Oshkosh): ppsE, Phenolphthiocerol/phthiocerol polyketide synthase subunit E (P9WQE0; by similarity); ppsD, Phenolphthiocerol/phthiocerol polyketide synthase subunit C (P9WQE2; by similarity); ppsB, Phenolphthiocerol/phthiocerol polyketide synthase subunit B (P9WQE4; by similarity); ppsA, Phenolphthiocerol/phthiocerol polyketide synthase subunit A (P9WQE6; by similarity)

Literature: PMID:15668773, PMID:15749014
